RHEA:35747: 7-epizingiberene synthase [(2Z,6Z)-farnesyl diphosphate cyclizing]

Enzyme classification: EC 4.2.3.142, 7-epizingiberene synthase [(2Z,6Z)-farnesyl diphosphate cyclizing]
Equation: (2E,6E)-farnesyl diphosphate = 7-epizingiberene + diphosphate
Left side:
- (2E,6E)-farnesyl diphosphate [2-trans,6-trans-farnesyl diphosphate(3−)]: CHEBI:175763; formula C15H25O7P2, charge -3; SMILES CC(C)=CCC/C(C)=C/CC/C(C)=C/COP(=O)([O-])OP(=O)([O-])[O-]
Right side:
- 7-epizingiberene [7-epi-zingiberene]: CHEBI:71688; formula C15H24, charge 0; SMILES CC(C)=CCC[C@@H](C)[C@@H]1C=CC(C)=CC1
- diphosphate [diphosphate(3−)]: CHEBI:33019; formula HO7P2, charge -3; SMILES O=P([O-])([O-])OP(=O)([O-])O
Reaction SMILES (left to right): CC(C)=CCC/C(C)=C/CC/C(C)=C/COP(=O)([O-])OP(=O)([O-])[O-]>>[H][C@@]1([C@H](C)CCC=C(C)C)C=CC(C)=CC1.O=P([O-])([O-])OP(=O)([O-])O
Status: approved, chemically balanced.
Cross-references: MetaCyc RXN-14015; KEGG R10284

Literature: PMID:23169639
